Left side:
- chenodeoxycholate: CHEBI:36234; formula C24H39O4, charge -1; SMILES C[C@H](CCC(=O)[O-])[C@H]1CC[C@H]2[C@@H]3[C@H](O)C[C@@H]4C[C@H](O)CC[C@]4(C)[C@H]3CC[C@]12C
- glycine [glycine zwitterion]: CHEBI:57305; formula C2H5NO2, charge 0; SMILES [NH3+]CC(=O)[O-]
Right side:
- glycochenodeoxycholate: CHEBI:36252; formula C26H42NO5, charge -1; SMILES C[C@H](CCC(=O)NCC(=O)[O-])[C@H]1CC[C@H]2[C@@H]3[C@H](O)C[C@@H]4C[C@H](O)CC[C@]4(C)[C@H]3CC[C@]12C
- H2O [water]: CHEBI:15377; formula H2O, charge 0; SMILES O
Reaction SMILES (left to right): [H][C@@]12C[C@H](O)CC[C@]1(C)[C@@]1([H])CC[C@@]3(C)[C@@]([H])(CC[C@]3([H])[C@H](C)CCC(=O)[O-])[C@]1([H])[C@H](O)C2.[NH3+]CC(=O)[O-]>>[H][C@@]12C[C@H](O)CC[C@]1(C)[C@@]1([H])CC[C@@]3(C)[C@@]([H])(CC[C@]3([H])[C@H](C)CCC(=O)NCC(=O)[O-])[C@]1([H])[C@H](O)C2.[H]O[H]
Status: approved, chemically balanced.

Enzymes curated in Swiss-Prot (5 proteins, 5 organisms):
- Bifidobacterium longum: bsh, Bile salt hydrolase/transferase (Q9KK62; physiological direction right-to-left; experimental; PMID:10831430, PMID:16905539)
- Lactiplantibacillus plantarum (strain ATCC BAA-793 / NCIMB 8826 / WCFS1) (Lactobacillus plantarum): cbh, Bile salt hydrolase/transferase (Q06115; physiological direction right-to-left; experimental; PMID:1476424)
- Bifidobacterium animalis subsp. lactis (strain AD011): bsh, Bile salt hydrolase/transferase (B8DUI5; physiological direction right-to-left; by similarity)
- Bifidobacterium longum subsp. longum (strain ATCC 15707 / DSM 20219 / JCM 1217 / NCTC 11818 / E194b): bsh, Bile salt hydrolase/transferase (P0DXD2; physiological direction right-to-left; by similarity)
- Clostridium perfringens (strain 13 / Type A): cbh, Bile salt hydrolase/transferase (P54965; physiological direction right-to-left; by similarity)

Literature: PMID:10831430

These participants make up RHEA:47112: chenodeoxycholate + glycine = glycochenodeoxycholate + H2O
